PIP5K1C, phosphatidylinositol-4-phosphate 5-kinase, type I, gamma (Homo sapiens)

Lipid-related gene in the LIPID MAPS Proteome Database (LMP001244). Gene ID 23396. UniProt O60331.

Synonyms: LCCS3; PIP5K-GAMMA; PIP5K1-gamma; PIP5Kgamma
Map Location: 19p13.3
EC Number: 2.7.1.68
Summary: This locus encodes a type I phosphatidylinositol 4-phosphate 5-kinase. The encoded protein catalyzes phosphorylation of phosphatidylinositol 4-phosphate, producing phosphatidylinositol 4,5-bisphosphate. This enzyme is found at synapses and has been found to play roles in endocytosis and cell migration. Mutations at this locus have been associated with lethal congenital contractural syndrome. Alternatively spliced transcript variants encoding different isoforms have been described.[provided by RefSeq, Sep 2010]
Catalytic Activity: ATP + 1-phosphatidyl-1D-myo-inositol 4- phosphate = ADP + 1-phosphatidyl-1D-myo-inositol 4,5-bisphosphate.
Disease: Lethal congenital contracture syndrome 3 (LCCS3) [MIM
Enzyme Regulation: Activated by interaction with TLN2.
Function: Catalyzes the phosphorylation of phosphatidylinositol 4- phosphate (PtdIns4P) to form phosphatidylinositol 4,5-bisphosphate (PtdIns(4,5)P2). PtdIns(4,5)P2 is involved in a variety of cellular processes and is the substrate to form phosphatidylinositol 3,4,5-trisphosphate (PtdIns(3,4,5)P3), another second messenger. The majority of PtdIns(4,5)P2 is thought to occur via type I phosphatidylinositol 4-phosphate 5-kinases given the abundance of PtdIns4P. Participates in a variety of cellular processes such as vesicle mediated transport, cell adhesion, cell polarization and cell migration. Together with PIP5K1A is required for phagocytosis, but they regulate different types of actin remodeling at sequential steps. Promotes particle attachment by generating the pool of PtdIns(4,5)P2 that induces controlled actin depolymerization to facilitate Fc-gamma-R clustering. Mediates RAC1-dependent reorganization of actin filaments. Required for synaptic vesicle transport. Controls the plasma membrane pool of PtdIns(4,5)P2 implicated in synaptic vesicle endocytosis and exocytosis. Plays a role in endocytosis mediated by clathrin and AP-2 (adaptor protein complex 2). Required for clathrin-coated pits assembly at the synapse. Participates in cell junction assembly. Modulates adherens junctions formation by facilitating CDH1 trafficking. Required for focal adhesion dynamics. Modulates the targeting of talins (TLN1 and TLN2) to the plasma membrane and their efficient assembly into focal adhesions. Regulates the interaction between talins (TLN1 and TLN2) and beta-integrins. Required for uropodium formation and retraction of the cell rear during directed migration. Has a role in growth factor- stimulated directional cell migration and adhesion. Required for talin assembly into nascent adhesions forming at the leading edge toward the direction of the growth factor. Negative regulator of T-cell activation and adhesion. Negatively regulates integrin alpha-L/beta-2 (LFA-1) polarization and adhesion induced by T-cell receptor. Together with PIP5K1A have a role during embryogenesis and together with PIP5K1B may have a role immediately after birth. {ECO
Ptm: Acetylation at Lys-265 and Lys-268 seems to decrease lipid kinase activity. Deacetylation of these sites by SIRT1 positively regulates the exocytosis of TSH-containing granules from pituitary cells.
Ptm: Phosphorylation on Ser-650 negatively regulates binding to TLN2 and is strongly stimulated in mitosis. Phosphorylation on Tyr-649 is necessary for targeting to focal adhesions. Phosphorylation on Ser-650 and Tyr-649 are mutually exclusive. Phosphorylated by SYK and CSK (By similarity). Tyrosine phosphorylation is enhanced by PTK2 signaling. Phosphorylated at Tyr-639 upon EGF stimulation. Some studies suggest that phosphorylation on Tyr-649 enhances binding to tailins (TLN1 and TLN2). According to PubMed:15738269 phosphorylation at Tyr-649 does not directly enhance binding to tailins (TLN1 and TLN2) but may act indirectly by inhibiting phosphorylation at Ser-650.
Similarity: Contains 1 PIPK domain. {ECO
Subcellular Location: Cell membrane; Peripheral membrane protein; Cytoplasmic side. Endomembrane system. Cytoplasm. Cell junction, focal adhesion. Cell junction, adherens junction. Cell projection, ruffle membrane. Cell projection, phagocytic cup. Cell projection, uropodium. Note=Detected in plasma membrane invaginations. Isoform 3 is detected in intracellular vesicle-like structures.
Subcellular Location: Isoform 2: Cytoplasm. Nucleus.
Subunit: Interacts with TLN1 (By similarity). Interacts with TLN2; interaction stimulates lipid kinase activity. May compete with beta-integrins for the same binding site on TLN1 and TLN2. Interacts with ARF6. Interacts with AP2B1. Interacts with AP2M1; phosphorylation of PIP5K1C by CSK disrupts the interaction; clathrin competes with PIP5K1C (By similarity). Interacts with CDH1. Interacts with CSK (By similarity). Interacts with PLCG1; interaction is abolished upon EGF stimulation (By similarity).
Tissue Specificity: Isoform 1 is strongly expressed in brain and also detected in heart and lung. Isoform 2 is strongly expressed in pancreas and liver and in lesser quantities in brain, heart, lung and kidney. Isoform 3 is detected in large amounts in heart and large intestine, is also present in lung, pancreas and thyroid, and to a lesser extent in brain, stomach and kidney.
KEGG pathways: Endocytosis; Fc gamma R-mediated phagocytosis; Focal adhesion
GO function: 1-phosphatidylinositol-4-phosphate 5-kinase activity (IEA); ATP binding (IEA)
GO process: actin cytoskeleton organization (TAS); adherens junction assembly (TAS); axon guidance (TAS); clathrin-mediated endocytosis (TAS); cytoskeletal anchoring at plasma membrane (IEA); neutrophil chemotaxis (TAS); phagocytosis (TAS); phosphatidylinositol biosynthetic process (TAS); phospholipid metabolic process (TAS); platelet aggregation (IEA); single organismal cell-cell adhesion (TAS); small molecule metabolic process (TAS); synaptic vesicle endocytosis (TAS); synaptic vesicle exocytosis (TAS)
GO component: cytosol (TAS); focal adhesion (TAS); nucleus (IEA); plasma membrane (IEA); uropod (TAS)
Domains: Phosphatidylinositol-4-phosphate 5-kinase; Phosphatidylinositol-4-phosphate 5-kinase, C-terminal; Phosphatidylinositol-4-phosphate 5-kinase, N-terminal domain; Phosphatidylinositol-4-phosphate 5-kinase, core; Phosphatidylinositol-4-phosphate 5-kinase, core, subgroup